Curated lipid reactions of one Mus musculus enzyme (SwissLipids):

1. L-seryl-[protein] + octanoyl-CoA => CoA + O-octanoyl-L-seryl-[protein] (RHEA:59965)

This is Mboat4 (Membrane-bound ghrelin O-acyltransferase MBOAT4, P0C7A3), Mus musculus.